# TNFRSF10C
Organism: Mus musculus

Ligands in cell-cell communication lists:
- Lrsam1 (E3 ubiquitin-protein ligase LRSAM1): listed by Yuzwa 2016
- Tnfsf10 (Tumor necrosis factor ligand superfamily member 10): listed by Yuzwa 2016